N-(4-fluorophenylsulfonyl)-L-valyl-L-leucinal
Chlorocebus aethiops, Comparative Toxicogenomics Database, MeSH C109145

Effects on cell and tissue processes:
- N-(4-fluorophenylsulfonyl)-L-valyl-L-leucinal results in decreased viral genome replication, in Vero Cells (PMID 15074711)
- N-(4-fluorophenylsulfonyl)-L-valyl-L-leucinal results in decreased viral life cycle, in Vero Cells (PMID 17176632)
